Organism: Homo sapiens
Source: HumanCyc (gene list; steps from MetaCyc)

Reaction steps:
1. α-D-glucose 6-phosphate <=> α-D-glucose 1-phosphate (EC 5.4.2.2)
   enzyme: phosphoglucomutase, encoded by PGM2; activated by Mg2+ (allosteric); evidence: experimental, PMID 2533352. Note: Phosphoglucomutase is a phosphotransferase that functions in both glycolysis and gluconeogenesis by catalyzing the transfer of phosphate between the 1- and 6- positions of glucose. The enzyme participates in a number of metabolic pathways in the cell. There are two alleles in humans - phosphoglucomutase-1 and phosphoglucomutase-2, both of which are monomeric enzymes with a molecular weight of about 60 kDa. In most cell types the PGM1 isozyme predominates, representing about 90 % of the total PGM activity, except in red cells where PGM2 is a major isoenzyme. Both forms have been purified from red blood cells and placenta [PMID 2533352][PMID 2149596]. Characterization of the purified proteins showed that while PGM1 is a "true" phosphoglucomutase, being specific to mutate glucose monophosphates, PGM2 displays both phosphoribomutase and glucose 1,6-bisphosphate synthetic activities [PMID 2533352, 2149596].
   enzyme: phosphoglucomutase, encoded by PGM1; activated by Mg2+ (allosteric); located in cytoplasm; evidence: experimental, PMID 2533352. Note: Phosphoglucomutase is a phosphotransferase that functions in both glycolysis and gluconeogenesis by catalyzing the transfer of phosphate between the 1- and 6- positions of glucose. The enzyme participates in a number of metabolic pathways in the cell. There are two alleles in humans - phosphoglucomutase-1 and phosphoglucomutase-2, both of which are monomeric enzymes with a molecular weight of about 60 kDa. In most cell types the PGM1 isozyme predominates, representing about 90 % of the total PGM activity, except in red cells where PGM2 is a major isoenzyme. Both forms have been purified from red blood cells and placenta [PMID 2533352][PMID 2149596]. Characterization of the purified proteins showed that while PGM1 is a "true" phosphoglucomutase, being specific to mutate glucose monophosphates, PGM2 displays both phosphoribomutase and glucose 1,6-bisphosphate synthetic activities [PMID 2533352, 2149596].
2. α-D-glucose 1-phosphate + UTP + H+ <=> diphosphate + UDP-D-glucose (EC 2.7.7.9)
   enzyme: UDP-glucose pyrophosphorylase, encoded by UGP2; evidence: experimental, PMID 8631325. Note: The human UDP-glucose pyrophosphorylase was initially cloned by complementation of an Escherichia coli EG11319 mutant with a human liver cDNA library [PMID 8354390]. The gene encoding the enzyme (UGP1) was sequenced, and the enzyme, which was named UDP-glucose pyrophosphorylase 1 (Uniprot Q07131), was characterized [PMID 8612650]. However, later work isolated two additional forms of the enzyme, from muscle. These forms were different from the original liver cDNA form, and the authors proposed that the muscle forms are encoded by a different gene (UGP2) [PMID 8631325]. Subsequently, the original gene could not be confirmed, and the entry (Genbank L14430) has been removed from the database at the author's request. At the moment, it seems that only one gene, UGP2, is indeed encoding the human UDP-glucose pyrophosphorylase. There are at least two alternative splice forms.
   enzyme: UTP--glucose-1-phosphate uridylyltransferase, encoded by UGP2; located in cytoplasm

Genes (3): PGM2, PGM1, UGP2

Pathway name: UDP-α-D-glucose biosynthesis

Identifier: PWY-7343
Synonyms: UDP-α-D-glucose biosynthesis; UDP-D-glucose biosynthesis
Pathway class: UDP-sugar Biosynthesis
Part of: colanic acid building blocks biosynthesis; L-ascorbate biosynthesis V (euglena, D-galacturonate pathway); superpathway of UDP-glucose-derived O-antigen building blocks biosynthesis; sucrose biosynthesis I (from photosynthesis)
Expected taxonomic range: Eukaryota; Bacteria; Archaea
